Pathway: Sphingolipid metabolism
Organism: Drosophila melanogaster (Fruit fly)

Class: Sphingolipid metabolism

Member: Ceramide phosphoethanolamine synthase, gene SMSr, UniProt Q9VS60, EC 2.7.8.-
  an N-acylsphinganine + a 1,2-diacyl-sn-glycero-3-phosphoethanolamine => an N-acylsphinganine-1-phosphoethanolamine + a 1,2-diacyl-sn-glycerol [RHEA:42136] PMID:19506037
  N-hexadecanoylsphinganine + a 1,2-diacyl-sn-glycero-3-phosphoethanolamine => N-hexadecanoyl-sphinganine-1-phosphoethanolamine + a 1,2-diacyl-sn-glycerol [RHEA:42128] PMID:19506037
  an N-acyl-(4R)-4-hydroxysphinganine + a 1,2-diacyl-sn-glycero-3-phosphoethanolamine => an N-acyl-(4R)-4-hydroxysphinganine-1-phosphoethanolamine + a 1,2-diacyl-sn-glycerol [RHEA:42148] PMID:19506037
  N-hexadecanoyl-(4R)-hydroxysphinganine + a 1,2-diacyl-sn-glycero-3-phosphoethanolamine => N-hexadecanoyl-(4R)-hydroxysphinganine-1-phosphoethanolamine + a 1,2-diacyl-sn-glycerol [RHEA:42144] PMID:19506037
  Location: Endoplasmic reticulum membrane; Multi-pass membrane protein
  Function: A phosphatidylethanolamine (PE)/ceramide ethanolamine phosphotransferase that catalyzes the synthesis of ceramide phosphoethanolamines (CPE), a class of lipids that is a sphingomyelin analog and a major membrane constituent in Drosophila. Transfers the head group from PE (1,2-diacyl-sn-glycero-3-phosphoethanolamine) on to different ceramides such as N-acylsphinganine (dihydroceramide) and N-acyl-(4R)-hydroxysphinganine (phytoceramide) to form N-acyl-sphinganine-1-phosphoethanolamine and N-acyl-(4R)-hydroxysphinganine-1-phosphoethanolamine, respectively. Operates as a ceramide sensor to control ceramide homeostasis in the endoplasmic reticulum, which is critical for the integrity of the early secretory pathway.
  Evidence for the pathway: curator inference (PMID:19506037)
Member: Sphingolipid delta(4)-desaturase DES1, gene ifc, UniProt Q94515, EC 1.14.19.17
  an N-acylsphinganine + 2 Fe(II)-[cytochrome b5] + O2 + 2 H(+) => an N-acylsphing-4-enine + 2 Fe(III)-[cytochrome b5] + 2 H2O [RHEA:46544] PMID:11937514
  an N-acyleicosasphinganine + 2 Fe(II)-[cytochrome b5] + O2 + 2 H(+) => an N-acyleicosasphing-4-enine + 2 Fe(III)-[cytochrome b5] + 2 H2O [RHEA:55800] PMID:11937514
  Location: Endoplasmic reticulum membrane; Multi-pass membrane protein. Membrane; Multi-pass membrane protein. Mitochondrion
  Evidence for the pathway: curator inference (PMID:11937514)
